Testis-specific chromodomain protein Y 2 (gene CDY2A, UniProt Q9Y6F7, HMDBP00044, locus Yq11.221)

Organism: Homo sapiens
Type: enzyme
EC: 2.3.1.48
Location: Nucleus
General function: Involved in chromatin binding
Specific function: May have histone acetyltransferase activity (By similarity).
Domains: Chromo (PF00385), ECH (PF00378)

Reactions:
Acetyl-CoA+[histone] = Coenzyme A+acetyl-[histone] (experimental data)

Associated metabolites:
Acetyl-CoA; Coenzyme A

Gene Ontology:
Biological process: spermatogenesis; histone acetylation
Cellular component: nucleus
Component: organelle; membrane-bounded organelle; intracellular membrane-bounded organelle; nucleus; organelle part; intracellular organelle part; chromosomal part; chromatin
Function: binding; catalytic activity; chromatin binding
Molecular function: histone acetyltransferase activity
Process: metabolic process; cellular process; cellular component organization at cellular level; organelle organization; chromosome organization; chromatin organization; chromatin assembly or disassembly

References:
PMID 14702039, PMID 15489334, PMID 10192397